RHEA:57912: 5-phospho-L-glutamyl-tRNA(Gln) + NH4(+) = L-glutaminyl-tRNA(Gln) + phosphate + H(+) (part 1 of 3)

Left side:
- 5-phospho-L-glutamyl-tRNA(Gln): GENERIC:15032; reactive part 3'-(5-phosphooxy-L-glutamate)adenylyl group (CHEBI:142449)
- NH4(+) [ammonium]: CHEBI:28938; formula H4N, charge 1; SMILES [NH4+]
Right side:
- L-glutaminyl-tRNA(Gln): GENERIC:9681; reactive part 3'-(L-glutaminyl)adenylyl group (CHEBI:78521)
- phosphate [hydrogenphosphate]: CHEBI:43474; formula HO4P, charge -2; SMILES O=P([O-])([O-])O
- H(+) [hydron]: CHEBI:15378; formula H, charge 1; SMILES [H+]
Reaction SMILES (left to right): *P(=O)([O-])OC[C@H]1O[C@@H](N2C=NC3=C2N=CN=C3N)[C@H](O)[C@@H]1OC(=O)[C@@H]([NH3+])CCC(=O)OP(=O)([O-])[O-].[H][N+]([H])([H])[H]>>*P(=O)([O-])OC[C@H]1O[C@@H](N2C=NC3=C2N=CN=C3N)[C@H](O)[C@@H]1OC(=O)[C@@H]([NH3+])CCC(N)=O.O=P([O-])([O-])O.[H+]
Status: approved, chemically balanced.
Cross-references: MetaCyc RXN-20083
Comment: Added relationship:RHEA:57908 part of RHEA:17521

Enzymes curated in Swiss-Prot (637 proteins, 633 organisms):
- Acaryochloris marina (strain MBIC 11017): gatB, Aspartyl/glutamyl-tRNA(Asn/Gln) amidotransferase subunit B (B0BZQ6; by sequence model)
- Acidiphilium cryptum (strain JF-5): gatB, Aspartyl/glutamyl-tRNA(Asn/Gln) amidotransferase subunit B (A5FWV7; by sequence model)
- Acinetobacter baylyi (strain ATCC 33305 / BD413 / ADP1): gatB, Aspartyl/glutamyl-tRNA(Asn/Gln) amidotransferase subunit B (Q6FDY4; by sequence model)
- Aedes aegypti (Yellowfever mosquito) (Culex aegypti): AAEL009908, Glutamyl-tRNA(Gln) amidotransferase subunit B, mitochondrial (Q16UG2; by sequence model)
- Aeropyrum pernix (strain ATCC 700893 / DSM 11879 / JCM 9820 / NBRC 100138 / K1): gatB, Aspartyl/glutamyl-tRNA(Asn/Gln) amidotransferase subunit B (Q9YB79; by sequence model)
- Afipia carboxidovorans (strain ATCC 49405 / DSM 1227 / KCTC 32145 / OM5) (Oligotropha carboxidovorans): gatB, Aspartyl/glutamyl-tRNA(Asn/Gln) amidotransferase subunit B (B6JFW6; by sequence model)
- Agathobacter rectalis (strain ATCC 33656 / DSM 3377 / JCM 17463 / KCTC 5835 / VPI 0990) (Eubacterium rectale): gatB, Aspartyl/glutamyl-tRNA(Asn/Gln) amidotransferase subunit B (C4ZHC0; by sequence model)
- Agrobacterium fabrum (strain C58 / ATCC 33970) (Agrobacterium tumefaciens (strain C58)): gatB, Aspartyl/glutamyl-tRNA(Asn/Gln) amidotransferase subunit B (Q8UFS3; by sequence model)
- Ajellomyces capsulatus (strain H143) (Darling's disease fungus) (Histoplasma capsulatum): HCDG_08617, Glutamyl-tRNA(Gln) amidotransferase subunit B, mitochondrial (C6HRN2; by sequence model)
- Ajellomyces dermatitidis (strain ER-3 / ATCC MYA-2586) (Blastomyces dermatitidis): BDCG_00769, Glutamyl-tRNA(Gln) amidotransferase subunit B, mitochondrial (C5G7E1; by sequence model)
- Albidiferax ferrireducens (strain ATCC BAA-621 / DSM 15236 / T118) (Rhodoferax ferrireducens): gatB, Aspartyl/glutamyl-tRNA(Asn/Gln) amidotransferase subunit B (Q21RH8; by sequence model)
- Alcanivorax borkumensis (strain ATCC 700651 / DSM 11573 / NCIMB 13689 / SK2): gatB, Aspartyl/glutamyl-tRNA(Asn/Gln) amidotransferase subunit B (Q0VS73; by sequence model)
- Alkalilimnicola ehrlichii (strain ATCC BAA-1101 / DSM 17681 / MLHE-1): gatB, Aspartyl/glutamyl-tRNA(Asn/Gln) amidotransferase subunit B (Q0ACB6; by sequence model)
- Anaeromyxobacter dehalogenans (strain 2CP-C): gatB, Aspartyl/glutamyl-tRNA(Asn/Gln) amidotransferase subunit B (Q2IH95; by sequence model)
- Anaeromyxobacter dehalogenans (strain ATCC BAA-258 / DSM 21875 / 2CP-1): gatB, Aspartyl/glutamyl-tRNA(Asn/Gln) amidotransferase subunit B (B8JBQ0; by sequence model)
- Anaeromyxobacter sp. (strain Fw109-5): gatB, Aspartyl/glutamyl-tRNA(Asn/Gln) amidotransferase subunit B (A7HIG8; by sequence model)
- Anaeromyxobacter sp. (strain K): gatB, Aspartyl/glutamyl-tRNA(Asn/Gln) amidotransferase subunit B (B4UIV0; by sequence model)
- Anaplasma marginale (strain Florida): gatB, Aspartyl/glutamyl-tRNA(Asn/Gln) amidotransferase subunit B (B9KI71; by sequence model)
- Anaplasma marginale (strain St. Maries): gatB, Aspartyl/glutamyl-tRNA(Asn/Gln) amidotransferase subunit B (Q5PB50; by sequence model)
- Anaplasma phagocytophilum (strain HZ): gatB, Aspartyl/glutamyl-tRNA(Asn/Gln) amidotransferase subunit B (Q2GKN0; by sequence model)
- Aquifex aeolicus (strain VF5): gatB, Aspartyl/glutamyl-tRNA(Asn/Gln) amidotransferase subunit B (O66766; by sequence model)
- Arabidopsis thaliana (Mouse-ear cress): GATB, Glutamyl-tRNA(Gln) amidotransferase subunit B, chloroplastic/mitochondrial (Q9FV81; by sequence model)
- Archaeoglobus fulgidus (strain ATCC 49558 / DSM 4304 / JCM 9628 / NBRC 100126 / VC-16): gatB, Aspartyl/glutamyl-tRNA(Asn/Gln) amidotransferase subunit B (O28164; by sequence model)
- Aromatoleum aromaticum (strain DSM 19018 / LMG 30748 / EbN1) (Azoarcus sp. (strain EbN1)): gatB, Aspartyl/glutamyl-tRNA(Asn/Gln) amidotransferase subunit B (Q5P4D1; by sequence model)
- Arthrobacter sp. (strain FB24): gatB, Aspartyl/glutamyl-tRNA(Asn/Gln) amidotransferase subunit B (A0JUI2; by sequence model)
- Arthroderma otae (strain ATCC MYA-4605 / CBS 113480) (Microsporum canis): MCYG_05531, Glutamyl-tRNA(Gln) amidotransferase subunit B, mitochondrial (C5FS59; by sequence model)
- Aspergillus clavatus (strain ATCC 1007 / CBS 513.65 / DSM 816 / NCTC 3887 / NRRL 1 / QM 1276 / 107): ACLA_039340, Glutamyl-tRNA(Gln) amidotransferase subunit B, mitochondrial (A1CKP5; by sequence model)
- Aspergillus fischeri (strain ATCC 1020 / DSM 3700 / CBS 544.65 / FGSC A1164 / JCM 1740 / NRRL 181 / WB 181) (Neosartorya fischeri): NFIA_065860, Glutamyl-tRNA(Gln) amidotransferase subunit B, mitochondrial (A1D6S8; by sequence model)
- Aspergillus flavus (strain ATCC 200026 / FGSC A1120 / IAM 13836 / NRRL 3357 / JCM 12722 / SRRC 167): AFLA_031190, Glutamyl-tRNA(Gln) amidotransferase subunit B, mitochondrial (B8N3N5; by sequence model)
- Aspergillus fumigatus (strain ATCC MYA-4609 / CBS 101355 / FGSC A1100 / Af293) (Neosartorya fumigata): AFUA_3G11440, Glutamyl-tRNA(Gln) amidotransferase subunit B, mitochondrial (Q4WY16; by sequence model)
- Aspergillus fumigatus (strain CBS 144.89 / FGSC A1163 / CEA10) (Neosartorya fumigata): AFUB_037730, Glutamyl-tRNA(Gln) amidotransferase subunit B, mitochondrial (B0XXK5; by sequence model)
- Aspergillus nidulans (strain FGSC A4 / ATCC 38163 / CBS 112.46 / NRRL 194 / M139) (Emericella nidulans): nempA, Glutamyl-tRNA(Gln) amidotransferase subunit B, mitochondrial (Q33446; by sequence model)
- Aspergillus niger (strain ATCC MYA-4892 / CBS 513.88 / FGSC A1513): An02g07260, Glutamyl-tRNA(Gln) amidotransferase subunit B, mitochondrial (A2QDI9; by sequence model)
- Aspergillus oryzae (strain ATCC 42149 / RIB 40) (Yellow koji mold): AO090003000698, Glutamyl-tRNA(Gln) amidotransferase subunit B, mitochondrial (Q2UKS0; by sequence model)
- Azoarcus olearius: gatB, Aspartyl/glutamyl-tRNA(Asn/Gln) amidotransferase subunit B (A1K1T3; by sequence model)
- Azorhizobium caulinodans (strain ATCC 43989 / DSM 5975 / JCM 20966 / LMG 6465 / NBRC 14845 / NCIMB 13405 / ORS 571): gatB, Aspartyl/glutamyl-tRNA(Asn/Gln) amidotransferase subunit B (A8ICV0; by sequence model)
- Azotobacter vinelandii (strain DJ / ATCC BAA-1303): gatB, Aspartyl/glutamyl-tRNA(Asn/Gln) amidotransferase subunit B (C1DQ36; by sequence model)
- Bacillus anthracis: gatB, Aspartyl/glutamyl-tRNA(Asn/Gln) amidotransferase subunit B (Q81ZE7; by sequence model)
- Bacillus anthracis (strain A0248): gatB, Aspartyl/glutamyl-tRNA(Asn/Gln) amidotransferase subunit B (C3PBQ5; by sequence model)
- Bacillus anthracis (strain CDC 684 / NRRL 3495): gatB, Aspartyl/glutamyl-tRNA(Asn/Gln) amidotransferase subunit B (C3L560; by sequence model)
- Bacillus cereus (strain 03BB102): gatB, Aspartyl/glutamyl-tRNA(Asn/Gln) amidotransferase subunit B (C1EV89; by sequence model)
- Bacillus cereus (strain AH187): gatB, Aspartyl/glutamyl-tRNA(Asn/Gln) amidotransferase subunit B (B7HSY1; by sequence model)
- Bacillus cereus (strain AH820): gatB, Aspartyl/glutamyl-tRNA(Asn/Gln) amidotransferase subunit B (B7JMB3; by sequence model)
- Bacillus cereus (strain ATCC 10987 / NRS 248): gatB, Aspartyl/glutamyl-tRNA(Asn/Gln) amidotransferase subunit B (Q73EK7; by sequence model)
- Bacillus cereus (strain ATCC 14579 / DSM 31 / CCUG 7414 / JCM 2152 / NBRC 15305 / NCIMB 9373 / NCTC 2599 / NRRL B-3711): gatB, Aspartyl/glutamyl-tRNA(Asn/Gln) amidotransferase subunit B (Q81IN2; by sequence model)
- Bacillus cereus (strain B4264): gatB, Aspartyl/glutamyl-tRNA(Asn/Gln) amidotransferase subunit B (B7H4W3; by sequence model)
- Bacillus cereus (strain G9842): gatB, Aspartyl/glutamyl-tRNA(Asn/Gln) amidotransferase subunit B (B7IUY0; by sequence model)
- Bacillus cereus (strain Q1): gatB, Aspartyl/glutamyl-tRNA(Asn/Gln) amidotransferase subunit B (B9J1N1; by sequence model)
- Bacillus cereus (strain ZK / E33L): gatB, Aspartyl/glutamyl-tRNA(Asn/Gln) amidotransferase subunit B (Q63GQ9; by sequence model)
- Bacillus cytotoxicus (strain DSM 22905 / CIP 110041 / 391-98 / NVH 391-98): gatB, Aspartyl/glutamyl-tRNA(Asn/Gln) amidotransferase subunit B (A7GKK4; by sequence model)
- Bacillus licheniformis (strain ATCC 14580 / DSM 13 / JCM 2505 / CCUG 7422 / NBRC 12200 / NCIMB 9375 / NCTC 10341 / NRRL NRS-1264 / Gibson 46): gatB, Aspartyl/glutamyl-tRNA(Asn/Gln) amidotransferase subunit B (Q65MP7; by sequence model)
- Bacillus mycoides (strain KBAB4) (Bacillus weihenstephanensis): gatB, Aspartyl/glutamyl-tRNA(Asn/Gln) amidotransferase subunit B (A9VRH8; by sequence model)
- Bacillus pumilus (strain SAFR-032): gatB, Aspartyl/glutamyl-tRNA(Asn/Gln) amidotransferase subunit B (A8FAS1; by sequence model)
- Bacillus subtilis (strain 168): gatB, Aspartyl/glutamyl-tRNA(Asn/Gln) amidotransferase subunit B (O30509; by sequence model)
- Bacillus thuringiensis (strain Al Hakam): gatB, Aspartyl/glutamyl-tRNA(Asn/Gln) amidotransferase subunit B (A0R922; by sequence model)
- Bacillus thuringiensis subsp. konkukian (strain 97-27): gatB, Aspartyl/glutamyl-tRNA(Asn/Gln) amidotransferase subunit B (Q6HP80; by sequence model)
- Bacillus velezensis (strain DSM 23117 / BGSC 10A6 / LMG 26770 / FZB42) (Bacillus amyloliquefaciens subsp. plantarum): gatB, Aspartyl/glutamyl-tRNA(Asn/Gln) amidotransferase subunit B (A7Z268; by sequence model)
- Bartonella bacilliformis (strain ATCC 35685 / KC583 / Herrer 020/F12,63): gatB, Aspartyl/glutamyl-tRNA(Asn/Gln) amidotransferase subunit B (A1USB4; by sequence model)
- Bartonella henselae (strain ATCC 49882 / DSM 28221 / CCUG 30454 / Houston 1) (Rochalimaea henselae): gatB, Aspartyl/glutamyl-tRNA(Asn/Gln) amidotransferase subunit B (Q6G3Y7; by sequence model)
- Bartonella quintana (strain Toulouse) (Rochalimaea quintana): gatB, Aspartyl/glutamyl-tRNA(Asn/Gln) amidotransferase subunit B (Q6FZK7; by sequence model)
- Bartonella tribocorum (strain DSM 28219 / CCUG 45778 / CIP 105476 / IBS 506): gatB, Aspartyl/glutamyl-tRNA(Asn/Gln) amidotransferase subunit B (A9ISC3; by sequence model)
- Bdellovibrio bacteriovorus (strain ATCC 15356 / DSM 50701 / NCIMB 9529 / HD100): gatB, Aspartyl/glutamyl-tRNA(Asn/Gln) amidotransferase subunit B (P61341; by sequence model)
- Beijerinckia indica subsp. indica (strain ATCC 9039 / DSM 1715 / NCIMB 8712): gatB, Aspartyl/glutamyl-tRNA(Asn/Gln) amidotransferase subunit B (B2IEA3; by sequence model)
- Bifidobacterium animalis subsp. lactis (strain AD011): gatB, Aspartyl/glutamyl-tRNA(Asn/Gln) amidotransferase subunit B (B8DSI2; by sequence model)
- Bifidobacterium longum (strain DJO10A): gatB, Aspartyl/glutamyl-tRNA(Asn/Gln) amidotransferase subunit B (B3DU31; by sequence model)
- Bifidobacterium longum (strain NCC 2705): gatB, Aspartyl/glutamyl-tRNA(Asn/Gln) amidotransferase subunit B (Q8G769; by sequence model)
- Bifidobacterium longum subsp. infantis (strain ATCC 15697 / DSM 20088 / JCM 1222 / NCTC 11817 / S12): gatB, Aspartyl/glutamyl-tRNA(Asn/Gln) amidotransferase subunit B (B7GTU7; by sequence model)
- Blastomyces gilchristii (strain SLH14081) (Blastomyces dermatitidis): BDBG_06294, Glutamyl-tRNA(Gln) amidotransferase subunit B, mitochondrial (C5JUE6; by sequence model)
- Bordetella avium (strain 197N): gatB, Aspartyl/glutamyl-tRNA(Asn/Gln) amidotransferase subunit B (Q2KU71; by sequence model)
- Bordetella bronchiseptica (strain ATCC BAA-588 / NCTC 13252 / RB50) (Alcaligenes bronchisepticus): gatB, Aspartyl/glutamyl-tRNA(Asn/Gln) amidotransferase subunit B (Q7WEV0; by sequence model)
- Bordetella parapertussis (strain 12822 / ATCC BAA-587 / NCTC 13253): gatB, Aspartyl/glutamyl-tRNA(Asn/Gln) amidotransferase subunit B (Q7W3H6; by sequence model)
- Bordetella pertussis (strain Tohama I / ATCC BAA-589 / NCTC 13251): gatB, Aspartyl/glutamyl-tRNA(Asn/Gln) amidotransferase subunit B (Q7VSN3; by sequence model)
- Bordetella petrii (strain ATCC BAA-461 / DSM 12804 / CCUG 43448 / CIP 107267 / Se-1111R): gatB, Aspartyl/glutamyl-tRNA(Asn/Gln) amidotransferase subunit B (A9I0H0; by sequence model)
- Borrelia duttonii (strain Ly): gatB, Aspartyl/glutamyl-tRNA(Asn/Gln) amidotransferase subunit B (B5RLS6; by sequence model)
- Borrelia garinii subsp. bavariensis (strain ATCC BAA-2496 / DSM 23469 / PBi) (Borreliella bavariensis): gatB, Aspartyl/glutamyl-tRNA(Asn/Gln) amidotransferase subunit B (Q661S6; by sequence model)
- Borrelia hermsii (strain HS1 / DAH): gatB, Aspartyl/glutamyl-tRNA(Asn/Gln) amidotransferase subunit B (B2S048; by sequence model)
- Borrelia recurrentis (strain A1): gatB, Aspartyl/glutamyl-tRNA(Asn/Gln) amidotransferase subunit B (B5RRF5; by sequence model)
- Borrelia turicatae (strain 91E135): gatB, Aspartyl/glutamyl-tRNA(Asn/Gln) amidotransferase subunit B (A1QZD3; by sequence model)
- Borreliella afzelii (strain PKo) (Borrelia afzelii): gatB, Aspartyl/glutamyl-tRNA(Asn/Gln) amidotransferase subunit B (Q0SNH1; by sequence model)
- Borreliella burgdorferi (strain ATCC 35210 / DSM 4680 / CIP 102532 / B31) (Borrelia burgdorferi): gatB, Aspartyl/glutamyl-tRNA(Asn/Gln) amidotransferase subunit B (O51316; by sequence model)
- Borreliella burgdorferi (strain ZS7) (Borrelia burgdorferi): gatB, Aspartyl/glutamyl-tRNA(Asn/Gln) amidotransferase subunit B (B7J1R6; by sequence model)
- Brachyspira hyodysenteriae (strain ATCC 49526 / WA1): gatB, Aspartyl/glutamyl-tRNA(Asn/Gln) amidotransferase subunit B (C0R214; by sequence model)
- Bradyrhizobium diazoefficiens (strain JCM 10833 / BCRC 13528 / IAM 13628 / NBRC 14792 / USDA 110): gatB, Aspartyl/glutamyl-tRNA(Asn/Gln) amidotransferase subunit B (Q89K31; by sequence model)
- Bradyrhizobium sp. (strain BTAi1 / ATCC BAA-1182): gatB, Aspartyl/glutamyl-tRNA(Asn/Gln) amidotransferase subunit B (A5EKP2; by sequence model)
- Brevibacillus brevis (strain 47 / JCM 6285 / NBRC 100599): gatB, Aspartyl/glutamyl-tRNA(Asn/Gln) amidotransferase subunit B (C0Z4E5; by sequence model)
- Brucella abortus (strain 2308): gatB, Aspartyl/glutamyl-tRNA(Asn/Gln) amidotransferase subunit B (Q2YNL2; by sequence model)
- Brucella abortus (strain S19): gatB, Aspartyl/glutamyl-tRNA(Asn/Gln) amidotransferase subunit B (B2S5D2; by sequence model)
- Brucella abortus biovar 1 (strain 9-941): gatB, Aspartyl/glutamyl-tRNA(Asn/Gln) amidotransferase subunit B (Q57DK8; by sequence model)
- Brucella anthropi (strain ATCC 49188 / DSM 6882 / CCUG 24695 / JCM 21032 / LMG 3331 / NBRC 15819 / NCTC 12168 / Alc 37) (Ochrobactrum anthropi): gatB, Aspartyl/glutamyl-tRNA(Asn/Gln) amidotransferase subunit B (A6X191; by sequence model)
- Brucella canis (strain ATCC 23365 / NCTC 10854 / RM-666): gatB, Aspartyl/glutamyl-tRNA(Asn/Gln) amidotransferase subunit B (A9MAS2; by sequence model)
- Brucella melitensis biotype 1 (strain ATCC 23456 / CCUG 17765 / NCTC 10094 / 16M): gatB, Aspartyl/glutamyl-tRNA(Asn/Gln) amidotransferase subunit B (P64197; by sequence model)
- Brucella melitensis biotype 2 (strain ATCC 23457): gatB, Aspartyl/glutamyl-tRNA(Asn/Gln) amidotransferase subunit B (C0RIN3; by sequence model)
- Brucella ovis (strain ATCC 25840 / 63/290 / NCTC 10512): gatB, Aspartyl/glutamyl-tRNA(Asn/Gln) amidotransferase subunit B (A5VQ81; by sequence model)
- Brucella suis (strain ATCC 23445 / NCTC 10510): gatB, Aspartyl/glutamyl-tRNA(Asn/Gln) amidotransferase subunit B (B0CLM5; by sequence model)
- Brucella suis biovar 1 (strain 1330): gatB, Aspartyl/glutamyl-tRNA(Asn/Gln) amidotransferase subunit B (P64198; by sequence model)
- Burkholderia ambifaria (strain ATCC BAA-244 / DSM 16087 / CCUG 44356 / LMG 19182 / AMMD) (Burkholderia cepacia (strain AMMD)): gatB, Aspartyl/glutamyl-tRNA(Asn/Gln) amidotransferase subunit B (Q0BAV5; by sequence model)
- Burkholderia ambifaria (strain MC40-6): gatB, Aspartyl/glutamyl-tRNA(Asn/Gln) amidotransferase subunit B (B1YPV7; by sequence model)
- Burkholderia cenocepacia (strain ATCC BAA-245 / DSM 16553 / LMG 16656 / NCTC 13227 / J2315 / CF5610) (Burkholderia cepacia (strain J2315)): gatB, Aspartyl/glutamyl-tRNA(Asn/Gln) amidotransferase subunit B (B4E7X7; by sequence model)
- Burkholderia cenocepacia (strain HI2424): gatB, Aspartyl/glutamyl-tRNA(Asn/Gln) amidotransferase subunit B (A0KBH8; by sequence model)
- Burkholderia lata (strain ATCC 17760 / DSM 23089 / LMG 22485 / NCIMB 9086 / R18194 / 383): gatB, Aspartyl/glutamyl-tRNA(Asn/Gln) amidotransferase subunit B (Q39BW4; by sequence model)
- Burkholderia mallei (strain ATCC 23344): gatB, Aspartyl/glutamyl-tRNA(Asn/Gln) amidotransferase subunit B (Q62MR3; by sequence model)
- Burkholderia mallei (strain NCTC 10229): gatB, Aspartyl/glutamyl-tRNA(Asn/Gln) amidotransferase subunit B (A2S8J0; by sequence model)
- Burkholderia mallei (strain NCTC 10247): gatB, Aspartyl/glutamyl-tRNA(Asn/Gln) amidotransferase subunit B (A3MNR7; by sequence model)
- Burkholderia mallei (strain SAVP1): gatB, Aspartyl/glutamyl-tRNA(Asn/Gln) amidotransferase subunit B (A1V775; by sequence model)
- Burkholderia multivorans (strain ATCC 17616 / 249): gatB, Aspartyl/glutamyl-tRNA(Asn/Gln) amidotransferase subunit B (A9AC50; by sequence model)
- Burkholderia orbicola (strain AU 1054): gatB, Aspartyl/glutamyl-tRNA(Asn/Gln) amidotransferase subunit B (Q1BSL3; by sequence model)
- Burkholderia orbicola (strain MC0-3): gatB, Aspartyl/glutamyl-tRNA(Asn/Gln) amidotransferase subunit B (B1K0H6; by sequence model)
- Burkholderia pseudomallei (strain 1106a): gatB, Aspartyl/glutamyl-tRNA(Asn/Gln) amidotransferase subunit B (A3NQ46; by sequence model)
- Burkholderia pseudomallei (strain 1710b): gatB, Aspartyl/glutamyl-tRNA(Asn/Gln) amidotransferase subunit B (Q3JXC0; by sequence model)
- Burkholderia pseudomallei (strain 668): gatB, Aspartyl/glutamyl-tRNA(Asn/Gln) amidotransferase subunit B (A3N4F5; by sequence model)
- Burkholderia pseudomallei (strain K96243): gatB, Aspartyl/glutamyl-tRNA(Asn/Gln) amidotransferase subunit B (Q63YJ8; by sequence model)
- Burkholderia thailandensis (strain ATCC 700388 / DSM 13276 / CCUG 48851 / CIP 106301 / E264): gatB, Aspartyl/glutamyl-tRNA(Asn/Gln) amidotransferase subunit B (Q2T292; by sequence model)
- Burkholderia vietnamiensis (strain G4 / LMG 22486) (Burkholderia cepacia (strain R1808)): gatB, Aspartyl/glutamyl-tRNA(Asn/Gln) amidotransferase subunit B (A4JIS9; by sequence model)
- Caldanaerobacter subterraneus subsp. tengcongensis (strain DSM 15242 / JCM 11007 / NBRC 100824 / MB4) (Thermoanaerobacter tengcongensis): gatB, Aspartyl/glutamyl-tRNA(Asn/Gln) amidotransferase subunit B (Q8RC39; by sequence model)
- Caldicellulosiruptor bescii (strain ATCC BAA-1888 / DSM 6725 / KCTC 15123 / Z-1320) (Anaerocellum thermophilum): gatB, Aspartyl/glutamyl-tRNA(Asn/Gln) amidotransferase subunit B (B9MQ85; by sequence model)
- Caldicellulosiruptor saccharolyticus (strain ATCC 43494 / DSM 8903 / Tp8T 6331): gatB, Aspartyl/glutamyl-tRNA(Asn/Gln) amidotransferase subunit B (A4XHY9; by sequence model)
- Campylobacter curvus (strain 525.92): gatB, Aspartyl/glutamyl-tRNA(Asn/Gln) amidotransferase subunit B (A7GYS1; by sequence model)
- Campylobacter fetus subsp. fetus (strain 82-40): gatB, Aspartyl/glutamyl-tRNA(Asn/Gln) amidotransferase subunit B (A0RP16; by sequence model)
- Campylobacter hominis (strain ATCC BAA-381 / DSM 21671 / CCUG 45161 / LMG 19568 / NCTC 13146 / CH001A): gatB, Aspartyl/glutamyl-tRNA(Asn/Gln) amidotransferase subunit B (A7I1W4; by sequence model)
- Campylobacter jejuni (strain RM1221): gatB, Aspartyl/glutamyl-tRNA(Asn/Gln) amidotransferase subunit B (Q5HTR7; by sequence model)
- Campylobacter jejuni subsp. doylei (strain ATCC BAA-1458 / RM4099 / 269.97): gatB, Aspartyl/glutamyl-tRNA(Asn/Gln) amidotransferase subunit B (A7H2I0; by sequence model)
- Campylobacter jejuni subsp. jejuni serotype O:2 (strain ATCC 700819 / NCTC 11168): gatB, Aspartyl/glutamyl-tRNA(Asn/Gln) amidotransferase subunit B (Q9PN98; by sequence model)
- Campylobacter jejuni subsp. jejuni serotype O:23/36 (strain 81-176): gatB, Aspartyl/glutamyl-tRNA(Asn/Gln) amidotransferase subunit B (A1W0I1; by sequence model)
- Campylobacter jejuni subsp. jejuni serotype O:6 (strain 81116 / NCTC 11828): gatB, Aspartyl/glutamyl-tRNA(Asn/Gln) amidotransferase subunit B (A8FMQ3; by sequence model)
- Candida albicans (strain SC5314 / ATCC MYA-2876) (Yeast): PET112, Glutamyl-tRNA(Gln) amidotransferase subunit B, mitochondrial (Q5A9Z1; by sequence model)
- Candida albicans (strain WO-1) (Yeast): PET112, Glutamyl-tRNA(Gln) amidotransferase subunit B, mitochondrial (C4YE90; by sequence model)
- Candida dubliniensis (strain CD36 / ATCC MYA-646 / CBS 7987 / NCPF 3949 / NRRL Y-17841) (Yeast): PET112, Glutamyl-tRNA(Gln) amidotransferase subunit B, mitochondrial (B9W7X4; by sequence model)
- Candida glabrata (strain ATCC 2001 / BCRC 20586 / JCM 3761 / NBRC 0622 / NRRL Y-65 / CBS 138) (Yeast) (Nakaseomyces glabratus): PET112, Glutamyl-tRNA(Gln) amidotransferase subunit B, mitochondrial (Q6FXR9; by sequence model)
- Candida tropicalis (strain ATCC MYA-3404 / T1) (Yeast): PET112, Glutamyl-tRNA(Gln) amidotransferase subunit B, mitochondrial (C5MFG4; by sequence model)
- Carboxydothermus hydrogenoformans (strain ATCC BAA-161 / DSM 6008 / Z-2901): gatB, Aspartyl/glutamyl-tRNA(Asn/Gln) amidotransferase subunit B (Q3AD35; by sequence model)
- Caulobacter vibrioides (strain ATCC 19089 / CIP 103742 / CB 15) (Caulobacter crescentus): gatB, Aspartyl/glutamyl-tRNA(Asn/Gln) amidotransferase subunit B (Q9A5L1; by sequence model)
- Cellvibrio japonicus (strain Ueda107) (Pseudomonas fluorescens subsp. cellulosa): gatB, Aspartyl/glutamyl-tRNA(Asn/Gln) amidotransferase subunit B (B3PC09; by sequence model)
- Cereibacter sphaeroides (strain ATCC 17023 / DSM 158 / JCM 6121 / CCUG 31486 / LMG 2827 / NBRC 12203 / NCIMB 8253 / ATH 2.4.1.) (Rhodobacter sphaeroides): gatB, Aspartyl/glutamyl-tRNA(Asn/Gln) amidotransferase subunit B (Q3J4Z8; by sequence model)
- Cereibacter sphaeroides (strain ATCC 17025 / ATH 2.4.3) (Rhodobacter sphaeroides): gatB, Aspartyl/glutamyl-tRNA(Asn/Gln) amidotransferase subunit B (A4WX55; by sequence model)
- Cereibacter sphaeroides (strain ATCC 17029 / ATH 2.4.9) (Rhodobacter sphaeroides): gatB, Aspartyl/glutamyl-tRNA(Asn/Gln) amidotransferase subunit B (A3PHJ3; by sequence model)
- Cereibacter sphaeroides (strain KD131 / KCTC 12085) (Rhodobacter sphaeroides): gatB, Aspartyl/glutamyl-tRNA(Asn/Gln) amidotransferase subunit B (B9KMT6; by sequence model)
- Chelativorans sp. (strain BNC1): gatB, Aspartyl/glutamyl-tRNA(Asn/Gln) amidotransferase subunit B (Q11HL0; by sequence model)
- Chlamydia abortus (strain DSM 27085 / S26/3) (Chlamydophila abortus): gatB, Aspartyl/glutamyl-tRNA(Asn/Gln) amidotransferase subunit B (Q5L6I8; by sequence model)
- Chlamydia caviae (strain ATCC VR-813 / DSM 19441 / 03DC25 / GPIC) (Chlamydophila caviae): gatB, Aspartyl/glutamyl-tRNA(Asn/Gln) amidotransferase subunit B (Q823W6; by sequence model)
- Chlamydia felis (strain Fe/C-56) (Chlamydophila felis): gatB, Aspartyl/glutamyl-tRNA(Asn/Gln) amidotransferase subunit B (Q253Q2; by sequence model)
- Chlamydia muridarum (strain MoPn / Nigg): gatB, Aspartyl/glutamyl-tRNA(Asn/Gln) amidotransferase subunit B (Q9PL36; by sequence model)
- Chlamydia pneumoniae (Chlamydophila pneumoniae): gatB, Aspartyl/glutamyl-tRNA(Asn/Gln) amidotransferase subunit B (Q9Z9G6; by sequence model)
- Chlamydia trachomatis serovar A (strain ATCC VR-571B / DSM 19440 / HAR-13): gatB, Aspartyl/glutamyl-tRNA(Asn/Gln) amidotransferase subunit B (Q3KN18; by sequence model)
- Chlamydia trachomatis serovar D (strain ATCC VR-885 / DSM 19411 / UW-3/Cx): gatB, Aspartyl/glutamyl-tRNA(Asn/Gln) amidotransferase subunit B (O84007; by sequence model)
- Chlamydia trachomatis serovar L2 (strain ATCC VR-902B / DSM 19102 / 434/Bu): gatB, Aspartyl/glutamyl-tRNA(Asn/Gln) amidotransferase subunit B (B0B9B1; by sequence model)
- Chlamydia trachomatis serovar L2b (strain UCH-1/proctitis): gatB, Aspartyl/glutamyl-tRNA(Asn/Gln) amidotransferase subunit B (B0BAZ0; by sequence model)
- Chlorobaculum parvum (strain DSM 263 / NCIMB 8327) (Chlorobium vibrioforme subsp. thiosulfatophilum): gatB, Aspartyl/glutamyl-tRNA(Asn/Gln) amidotransferase subunit B (B3QRD6; by sequence model)
- Chlorobaculum tepidum (strain ATCC 49652 / DSM 12025 / NBRC 103806 / TLS) (Chlorobium tepidum): gatB, Aspartyl/glutamyl-tRNA(Asn/Gln) amidotransferase subunit B (Q8KAE8; by sequence model)
- Chlorobium chlorochromatii (strain CaD3): gatB, Aspartyl/glutamyl-tRNA(Asn/Gln) amidotransferase subunit B (Q3APF2; by sequence model)
- Chlorobium limicola (strain DSM 245 / NBRC 103803 / 6330): gatB, Aspartyl/glutamyl-tRNA(Asn/Gln) amidotransferase subunit B (B3EHE8; by sequence model)
- Chlorobium luteolum (strain DSM 273 / BCRC 81028 / 2530) (Pelodictyon luteolum): gatB, Aspartyl/glutamyl-tRNA(Asn/Gln) amidotransferase subunit B (Q3B6H8; by sequence model)
- Chlorobium phaeobacteroides (strain BS1): gatB, Aspartyl/glutamyl-tRNA(Asn/Gln) amidotransferase subunit B (B3EP77; by sequence model)
- Chlorobium phaeobacteroides (strain DSM 266 / SMG 266 / 2430): gatB, Aspartyl/glutamyl-tRNA(Asn/Gln) amidotransferase subunit B (A1BJ58; by sequence model)
- Chloroherpeton thalassium (strain ATCC 35110 / GB-78): gatB, Aspartyl/glutamyl-tRNA(Asn/Gln) amidotransferase subunit B (B3QTR8; by sequence model)
- Chromobacterium violaceum (strain ATCC 12472 / DSM 30191 / JCM 1249 / CCUG 213 / NBRC 12614 / NCIMB 9131 / NCTC 9757 / MK): gatB, Aspartyl/glutamyl-tRNA(Asn/Gln) amidotransferase subunit B (Q7NPY8; by sequence model)
- Citrifermentans bemidjiense (strain ATCC BAA-1014 / DSM 16622 / JCM 12645 / Bem) (Geobacter bemidjiensis): gatB, Aspartyl/glutamyl-tRNA(Asn/Gln) amidotransferase subunit B (B5ED20; by sequence model)
- Clavibacter michiganensis subsp. michiganensis (strain NCPPB 382): gatB, Aspartyl/glutamyl-tRNA(Asn/Gln) amidotransferase subunit B (A5CQV0; by sequence model)
- Clavibacter sepedonicus (Clavibacter michiganensis subsp. sepedonicus): gatB, Aspartyl/glutamyl-tRNA(Asn/Gln) amidotransferase subunit B (B0RGB2; by sequence model)
- Clavispora lusitaniae (strain ATCC 42720) (Yeast) (Candida lusitaniae): PET112, Glutamyl-tRNA(Gln) amidotransferase subunit B, mitochondrial (C4Y459; by sequence model)
- Clostridium acetobutylicum (strain ATCC 824 / DSM 792 / JCM 1419 / IAM 19013 / LMG 5710 / NBRC 13948 / NRRL B-527 / VKM B-1787 / 2291 / W): gatB2, Aspartyl/glutamyl-tRNA(Asn/Gln) amidotransferase subunit B-2 (Q97EX9; by sequence model); gatB1, Aspartyl/glutamyl-tRNA(Asn/Gln) amidotransferase subunit B-1 (Q97FQ8; by sequence model)
- Clostridium beijerinckii (strain ATCC 51743 / NCIMB 8052) (Clostridium acetobutylicum): gatB, Aspartyl/glutamyl-tRNA(Asn/Gln) amidotransferase subunit B (A6LVB6; by sequence model)
- Clostridium botulinum (strain 657 / Type Ba4): gatB, Aspartyl/glutamyl-tRNA(Asn/Gln) amidotransferase subunit B (C3KU96; by sequence model)
- Clostridium botulinum (strain ATCC 19397 / Type A): gatB, Aspartyl/glutamyl-tRNA(Asn/Gln) amidotransferase subunit B (A7FYL2; by sequence model)
- Clostridium botulinum (strain Alaska E43 / Type E3): gatB, Aspartyl/glutamyl-tRNA(Asn/Gln) amidotransferase subunit B (B2UZ27; by sequence model)
- Clostridium botulinum (strain Eklund 17B / Type B): gatB, Aspartyl/glutamyl-tRNA(Asn/Gln) amidotransferase subunit B (B2TJ00; by sequence model)
- Clostridium botulinum (strain Hall / ATCC 3502 / NCTC 13319 / Type A): gatB, Aspartyl/glutamyl-tRNA(Asn/Gln) amidotransferase subunit B (A5I6Z2; by sequence model)
- Clostridium botulinum (strain Kyoto / Type A2): gatB, Aspartyl/glutamyl-tRNA(Asn/Gln) amidotransferase subunit B (C1FLD8; by sequence model)
- Clostridium botulinum (strain Langeland / NCTC 10281 / Type F): gatB, Aspartyl/glutamyl-tRNA(Asn/Gln) amidotransferase subunit B (A7GIK1; by sequence model)
- Clostridium botulinum (strain Loch Maree / Type A3): gatB, Aspartyl/glutamyl-tRNA(Asn/Gln) amidotransferase subunit B (B1L1G8; by sequence model)
- Clostridium botulinum (strain Okra / Type B1): gatB, Aspartyl/glutamyl-tRNA(Asn/Gln) amidotransferase subunit B (B1INF6; by sequence model)
- Clostridium kluyveri (strain ATCC 8527 / DSM 555 / NBRC 12016 / NCIMB 10680 / K1): gatB, Aspartyl/glutamyl-tRNA(Asn/Gln) amidotransferase subunit B (A5N2W5; by sequence model)
- Clostridium kluyveri (strain NBRC 12016): gatB, Aspartyl/glutamyl-tRNA(Asn/Gln) amidotransferase subunit B (B9DWL7; by sequence model)
- Clostridium novyi (strain NT): gatB, Aspartyl/glutamyl-tRNA(Asn/Gln) amidotransferase subunit B (A0Q2P9; by sequence model)
- Clostridium tetani (strain Massachusetts / E88): gatB, Aspartyl/glutamyl-tRNA(Asn/Gln) amidotransferase subunit B (Q891I2; by sequence model)
- Coprothermobacter proteolyticus (strain ATCC 35245 / DSM 5265 / OCM 4 / BT): gatB, Aspartyl/glutamyl-tRNA(Asn/Gln) amidotransferase subunit B (B5Y6U9; by sequence model)
- Corynebacterium diphtheriae (strain ATCC 700971 / NCTC 13129 / Biotype gravis): gatB, Aspartyl/glutamyl-tRNA(Asn/Gln) amidotransferase subunit B (P61342; by sequence model)
- Corynebacterium efficiens (strain DSM 44549 / YS-314 / AJ 12310 / JCM 11189 / NBRC 100395): gatB, Aspartyl/glutamyl-tRNA(Asn/Gln) amidotransferase subunit B (Q8FPY5; by sequence model)
- Corynebacterium glutamicum (strain ATCC 13032 / DSM 20300 / JCM 1318 / BCRC 11384 / CCUG 27702 / LMG 3730 / NBRC 12168 / NCIMB 10025 / NRRL B-2784 / 534): gatB, Aspartyl/glutamyl-tRNA(Asn/Gln) amidotransferase subunit B (Q8NR05; by sequence model)
- Corynebacterium glutamicum (strain R): gatB, Aspartyl/glutamyl-tRNA(Asn/Gln) amidotransferase subunit B (A4QDM0; by sequence model)
- Corynebacterium jeikeium (strain K411): gatB, Aspartyl/glutamyl-tRNA(Asn/Gln) amidotransferase subunit B (Q4JUN0; by sequence model)
- Coxiella burnetii (strain CbuG_Q212) (Coxiella burnetii (strain Q212)): gatB, Aspartyl/glutamyl-tRNA(Asn/Gln) amidotransferase subunit B (B6IZ24; by sequence model)
- Coxiella burnetii (strain CbuK_Q154) (Coxiella burnetii (strain Q154)): gatB, Aspartyl/glutamyl-tRNA(Asn/Gln) amidotransferase subunit B (B6J4H6; by sequence model)
- Coxiella burnetii (strain Dugway 5J108-111): gatB, Aspartyl/glutamyl-tRNA(Asn/Gln) amidotransferase subunit B (A9KBI1; by sequence model)
- Coxiella burnetii (strain RSA 331 / Henzerling II): gatB, Aspartyl/glutamyl-tRNA(Asn/Gln) amidotransferase subunit B (A9N8Z5; by sequence model)
- Coxiella burnetii (strain RSA 493 / Nine Mile phase I): gatB, Aspartyl/glutamyl-tRNA(Asn/Gln) amidotransferase subunit B (Q83BM8; by sequence model)
- Crocosphaera subtropica (strain ATCC 51142 / BH68) (Cyanothece sp. (strain ATCC 51142)): gatB, Aspartyl/glutamyl-tRNA(Asn/Gln) amidotransferase subunit B (B1WYK7; by sequence model)
- Cryptococcus deneoformans (strain JEC21 / ATCC MYA-565) (Cryptococcus neoformans var. neoformans serotype D): CNG00570, Glutamyl-tRNA(Gln) amidotransferase subunit B, mitochondrial (Q5KEG8; by sequence model)
- Culex quinquefasciatus (Southern house mosquito) (Culex pungens): CPIJ001717, Glutamyl-tRNA(Gln) amidotransferase subunit B, mitochondrial (B0W3H3; by sequence model)
- Cupriavidus metallidurans (strain ATCC 43123 / DSM 2839 / NBRC 102507 / CH34) (Ralstonia metallidurans): gatB, Aspartyl/glutamyl-tRNA(Asn/Gln) amidotransferase subunit B (Q1LSE4; by sequence model)
- Cupriavidus necator (strain ATCC 17699 / DSM 428 / KCTC 22496 / NCIMB 10442 / H16 / Stanier 337) (Ralstonia eutropha): gatB, Aspartyl/glutamyl-tRNA(Asn/Gln) amidotransferase subunit B (Q0KFG1; by sequence model)
- Cupriavidus pinatubonensis (strain JMP 134 / LMG 1197) (Cupriavidus necator (strain JMP 134)): gatB, Aspartyl/glutamyl-tRNA(Asn/Gln) amidotransferase subunit B (Q477I0; by sequence model)
- Cupriavidus taiwanensis (strain DSM 17343 / BCRC 17206 / CCUG 44338 / CIP 107171 / LMG 19424 / R1) (Ralstonia taiwanensis (strain LMG 19424)): gatB, Aspartyl/glutamyl-tRNA(Asn/Gln) amidotransferase subunit B (B2AG22; by sequence model)
- Cutibacterium acnes (strain DSM 16379 / KPA171202) (Propionibacterium acnes): gatB, Aspartyl/glutamyl-tRNA(Asn/Gln) amidotransferase subunit B (Q6A8P4; by sequence model)
- Danio rerio (Zebrafish) (Brachydanio rerio): gatb, Glutamyl-tRNA(Gln) amidotransferase subunit B, mitochondrial (Q7T010; by sequence model)
- Debaryomyces hansenii (strain ATCC 36239 / CBS 767 / BCRC 21394 / JCM 1990 / NBRC 0083 / IGC 2968) (Yeast) (Torulaspora hansenii): PET112, Glutamyl-tRNA(Gln) amidotransferase subunit B, mitochondrial (Q6BT30; by sequence model)
- Dechloromonas aromatica (strain RCB): gatB, Aspartyl/glutamyl-tRNA(Asn/Gln) amidotransferase subunit B (Q47JV2; by sequence model)
- Dehalococcoides mccartyi (strain ATCC BAA-2266 / KCTC 15142 / 195) (Dehalococcoides ethenogenes (strain 195)): gatB, Aspartyl/glutamyl-tRNA(Asn/Gln) amidotransferase subunit B (Q3Z6A1; by sequence model)
- Dehalococcoides mccartyi (strain CBDB1): gatB, Aspartyl/glutamyl-tRNA(Asn/Gln) amidotransferase subunit B (Q3ZW41; by sequence model)
- Deinococcus deserti (strain DSM 17065 / CIP 109153 / LMG 22923 / VCD115): gatB, Aspartyl/glutamyl-tRNA(Asn/Gln) amidotransferase subunit B (C1CZY8; by sequence model)
- Deinococcus radiodurans (strain ATCC 13939 / DSM 20539 / JCM 16871 / CCUG 27074 / LMG 4051 / NBRC 15346 / NCIMB 9279 / VKM B-1422 / R1): gatB, Aspartyl/glutamyl-tRNA(Asn/Gln) amidotransferase subunit B (Q9RRD7; by sequence model)
- Desulfatibacillum aliphaticivorans: gatB, Aspartyl/glutamyl-tRNA(Asn/Gln) amidotransferase subunit B (B8FJV3; by sequence model)
- Desulfotalea psychrophila (strain LSv54 / DSM 12343): gatB, Aspartyl/glutamyl-tRNA(Asn/Gln) amidotransferase subunit B (Q6AQD0; by sequence model)
- Desulfovibrio desulfuricans (strain ATCC 27774 / DSM 6949 / MB): gatB, Aspartyl/glutamyl-tRNA(Asn/Gln) amidotransferase subunit B (B8J0A8; by sequence model)
- Dichelobacter nodosus (strain VCS1703A): gatB, Aspartyl/glutamyl-tRNA(Asn/Gln) amidotransferase subunit B (A5EW27; by sequence model)
- Dictyostelium discoideum (Social amoeba): DDB_G0268776, Glutamyl-tRNA(Gln) amidotransferase subunit B, mitochondrial (Q55ER8; by sequence model)
- Dinoroseobacter shibae (strain DSM 16493 / NCIMB 14021 / DFL 12): gatB, Aspartyl/glutamyl-tRNA(Asn/Gln) amidotransferase subunit B (A8LI95; by sequence model)
- Drosophila melanogaster (Fruit fly): GatB, Glutamyl-tRNA(Gln) amidotransferase subunit B, mitochondrial (Q9VCD0; by sequence model)
- Ectopseudomonas mendocina (strain ymp) (Pseudomonas mendocina): gatB, Aspartyl/glutamyl-tRNA(Asn/Gln) amidotransferase subunit B (A4XQK5; by sequence model)
- Ehrlichia canis (strain Jake): gatB, Aspartyl/glutamyl-tRNA(Asn/Gln) amidotransferase subunit B (Q3YSJ0; by sequence model)
- Ehrlichia chaffeensis (strain ATCC CRL-10679 / Arkansas): gatB, Aspartyl/glutamyl-tRNA(Asn/Gln) amidotransferase subunit B (Q2GG24; by sequence model)
